3beta,16beta-dihydroxyolean-12-en-28-oic acid (cpd34682) in ModelSEED biochemistry

formula C30H47O4, charge -1, mass 471.699; SMILES CC1(C)CC[C@]2(C(=O)[O-])[C@@H](O)C[C@]3(C)C(=CC[C@@H]4[C@@]5(C)CC[C@H](O)C(C)(C)[C@@H]5CC[C@]43C)[C@@H]2C1; InChIKey YKOPWPOFWMYZJZ-FMMUPTMQSA-M

Synonyms: 3beta,16beta-dihydroxyolean-12-en-28-oate; cochalate; cochalic acid

MetaCyc CPD-20243; ChEBI 138946

Formed in:
- O2 + Caryophyllin + Reduced flavin <=> H2O + H+ + Flavin + 3beta,16beta-dihydroxyolean-12-en-28-oic acid (rxn43620)
- O2 + Caryophyllin + reduced [NADPH--hemoprotein reductase] <=> H2O + H+ + 3beta,16beta-dihydroxyolean-12-en-28-oic acid + oxidized [NADPH--hemoprotein reductase] (rxn53896)